Hypothetical diagram of HMGB-1-mediated enhancement of oxidative stress induced in late EPCs by AGEs
Diabetes-Induced Oxidative Stress in Endothelial Progenitor Cells May Be Sustained by a Positive Feedback Loop Involving High Mobility Group Box-1. Han Wu, et al. Oxid Med Cell Longev. 2016;2016:1943918. PMC4698939, F5

Hypothetical diagram of HMGB-1-mediated enhancement of oxidative stress induced in late EPCs by AGEs. AGEs induced ROS production via the sirt1/p66shc pathway and then promoted HMGB-1 release from the late EPCs. Extracellular HMGB-1 augmented ROS production via binding to RAGE and signaling through the sirt1/p66shc pathway.

Automatic matches of the figure's words to Homo sapiens gene names (unchecked): AGER, MOK, SIRT1, HMGB1
